Phenobarbital
Chlorocebus aethiops, Comparative Toxicogenomics Database, MeSH D010634

Interactions in context:
- Phenobarbital results in increased expression of and results in increased activity of CYP2B6 protein (PMID 12488541)

Effects on cell and tissue processes:
- Phenobarbital affects ATP metabolic process, in COS Cells (PMID 32949729)
- [Phenobarbital affects ATP metabolic process] which results in decreased abundance of Adenosine Triphosphate, in COS Cells (PMID 32949729)
- Phenobarbital results in increased negative regulation of cell population proliferation, in COS Cells (PMID 32949729)
